MNXR197133: reaction in the MetaNetX namespace

Reaction: 4-coumaroyl-CoA + serotonin = H(+) + N6-cis-p-Coumaroylserotonin + CoA
Mass and charge balanced.
Compounds:
- 4-coumaroyl-CoA (MNXM1363815; chebi:57355), C30H38N7O18P3S, charge -4, SMILES CC(C)(COP(=O)([O-])OP(=O)([O-])OC[C@H]1O[C@@H](N2C=NC3=C2N=CN=C3N)[C@H](O)[C@@H]1OP(=O)([O-])[O-])[C@@H](O)C(=O)NCCC(=O)NCCSC(=O)C=CC1=CC=C(O)C=C1
- serotonin (MNXM357; chebi:350546), C10H13N2O, charge 1, SMILES [NH3+]CCC1=CNC2=C1C=C(O)C=C2
- H(+) (MNXM1; mnx:PROTON), H, charge 1, SMILES [H+]
- N6-cis-p-Coumaroylserotonin (MNXM20166; chebi:175113), C19H18N2O3, charge 0, SMILES O=C(/C=C/C1=CC=C(O)C=C1)NCCC1=CNC2=C1C=C(O)C=C2
- CoA (MNXM727276; chebi:57287), C21H32N7O16P3S, charge -4, SMILES CC(C)(COP(=O)([O-])OP(=O)([O-])OC[C@H]1O[C@@H](N2C=NC3=C2N=CN=C3N)[C@H](O)[C@@H]1OP(=O)([O-])[O-])[C@@H](O)C(=O)NCCC(=O)NCCS
EC numbers: 2.3.1

The same reaction in each source database:
- SABIO-RK 14776: 4-Coumaroyl-CoA + Serotonin = Coenzyme A + N-(p-Coumaroyl)serotonin
